Drug: Raloxifene hydrochloride (JAN/USP)
KEGG drug D02217
Also called: LY 156758; Evista (TN)

## Properties
Formula: C28H27NO4S. HCl
Exact mass: 509.1428
Mol weight: 510.04

## Efficacy
Osteoporosis agent, Selective estrogen receptor modulator (SERM)

## Diseases
Osteoporosis

## Targets
NR3A (ESR)

## Pathways of the targets
Estrogen signaling pathway (hsa04915)
Endocrine and other factor-regulated calcium reabsorption (hsa04961)

## Class
Hormonal agent
DG01619  Estrogen receptor antagonist/modulator
DG01621  Selective estrogen receptor modulator
Musculo-skeletal system agent
DG03232  Osteoporosis agent

## Products
RALOXIFENE HYDROCHLORIDE (A-S Medication Solutions), RALOXIFENE HYDROCHLORIDE (American Health Packaging), RALOXIFENE HYDROCHLORIDE (Aphena Pharma Solutions - Tennessee), RALOXIFENE HYDROCHLORIDE (Bryant Ranch Prepack), RALOXIFENE HYDROCHLORIDE (Bryant Ranch Prepack), RALOXIFENE HYDROCHLORIDE (Cipla USA), RALOXIFENE HYDROCHLORIDE (REMEDYREPACK), RALOXIFENE HYDROCHLORIDE (A-S Medication Solutions), RALOXIFENE HYDROCHLORIDE (A-S Medication Solutions), RALOXIFENE HYDROCHLORIDE (Amneal Pharmaceuticals LLC), RALOXIFENE HYDROCHLORIDE (Aphena Pharma Solutions - Tennessee), RALOXIFENE HYDROCHLORIDE (Aphena Pharma Solutions - Tennessee), RALOXIFENE HYDROCHLORIDE (Aphena Pharma Solutions - Tennessee), RALOXIFENE HYDROCHLORIDE (Aurobindo Pharma Limited), RALOXIFENE HYDROCHLORIDE (AvKARE), RALOXIFENE HYDROCHLORIDE (AvPAK), RALOXIFENE HYDROCHLORIDE (Bryant Ranch Prepack), RALOXIFENE HYDROCHLORIDE (Bryant Ranch Prepack), RALOXIFENE HYDROCHLORIDE (Bryant Ranch Prepack), RALOXIFENE HYDROCHLORIDE (Cadila Pharmaceuticals Limited), RALOXIFENE HYDROCHLORIDE (Dr.Reddy's Laboratories), RALOXIFENE HYDROCHLORIDE (Exelan Pharmaceuticals), RALOXIFENE HYDROCHLORIDE (Major Pharmaceuticals), RALOXIFENE HYDROCHLORIDE (Prasco Laboratories), RALOXIFENE HYDROCHLORIDE (REMEDYREPACK), RALOXIFENE HYDROCHLORIDE (ScieGen Pharmaceuticals), RALOXIFENE HYDROCHLORIDE (Teva Pharmaceuticals USA)

## Classification
Anatomical Therapeutic Chemical (ATC) classification > G GENITO URINARY SYSTEM AND SEX HORMONES > G03 SEX HORMONES AND MODULATORS OF THE GENITAL SYSTEM > G03X OTHER SEX HORMONES AND MODULATORS OF THE GENITAL SYSTEM > G03XC Selective estrogen receptor modulators > G03XC01 Raloxifene
USP drug classification > Hormonal Agents, Stimulant/Replacement/Modifying (Sex Hormones/Modifiers) > Selective Estrogen Receptor Modifying Agents > Raloxifene
Therapeutic category of drugs in Japan > 3  Agents affecting metabolism > 39  Other agents affecting metabolism > 399  Miscellaneous > 3999  Others
Drug groups > Hormonal agent > DG01619  Estrogen receptor antagonist/modulator > DG01621  Selective estrogen receptor modulator > DG00476  Raloxifene
Drug groups > Musculo-skeletal system agent > DG03232  Osteoporosis agent > DG00476  Raloxifene
Drug classes > Musculo-skeletal system agent > DG03232  Osteoporosis agent
Target-based classification of drugs > Nuclear receptors > Estrogen like receptors > Estrogen receptor > NR3A (ESR)
New drug approvals in Europe [br08329.html] > European public assessment reports (EPAR) authorised medicine
New drug approvals in Japan [br08318.html] > Drugs with new active ingredients

## Comment
Benzothiophene derivative
Therapeutic category: 3999
ATC code: G03XC01
Chemical structure group: DG00476
Product (DG00476): D02217<JP/US> D10606<JP>

## Cross-references
CAS: 82640-04-8
PubChem: 7849276
LigandBox: D02217
NIKKAJI: J553.049K
